Pathway figure: The proposed major metabolic pathway of PTC in the rat urine and feces
Paper: Identification of Metabolites of 6′-Hydroxy-3,4,5,2′,4′-pentamethoxychalcone in Rats by a Combination of Ultra-High-Performance Liquid Chromatography with Linear Ion Trap-Orbitrap Mass Spectrometry Based on Multiple Data Processing Techniques. Siyi Liu, et al. Molecules. 2016 Oct;21(10):1266. PMC6272839, Figure 1
